SynGO synapse annotation of Ophn1
GO-CAM causal activity model. Organism: Rattus norvegicus.
Rationale: Fig.1: "OPHN1-Homer interaction is critical for LTP" - "Whereas LTP-inducing stimuli produced a robust and long-lasting potentiation in control neurons, only an initial, transient increase in synaptic transmission was observed in simultaneously recorded neurons coexpressing OPHN1#2 shRNA and OPHN1Hom (Fig. 1A)." Fig.2: "OPHN1-Homer interaction is required for positioning EZ near PSD" - "Consistent with previous findings (Lu et al., 2007), we observed that in scr#1 shRNA-expressing neurons PSD-95-GFP puncta were nearly always associated with clathrin-DsRed (Fig. 2A). In OPHN1#2 shRNA-expressing neurons, however, we noted a considerable loss of PSD-associated clathrin puncta (Fig. 2A)." Fig.3: "Disruption of OPHN1-Homer interaction reduces the number of newly exocytosed AMPARs at synaptic sites in basal synaptic conditions" - "GluA1 exocytosis at synaptic sites was significantly reduced in neurons treated with pep-OPHN1Hom, compared with pep-contHom or no peptide-treated neurons (Fig. 3C,D). " Fig.4: "OPHN1-Homer interaction is essential for glycine-induced increase in receptor recycling/exocytosis and synaptic AMPAR number" - "glycine induced a robust increase in the amount of SEP-GluA1 at the spine surface of these neurons (Fig. 4A-C). In contrast, when neurons were pretreated with pep-OPHN1Hom, only a modest increase in synaptic SEP-GluA1 was observed upon glycine stimulation (Fig. 4A-C)...". Experimental description: - "Dissociated hippocampal neurons were prepared from E18 rats" - Species of over-expressed oligophrenin-1 (OPHN1) is human (traced back to PMID:22017989 ): "The OPHN1-EGFP construct was generated by inserting the human OPHN1 coding sequence into the mammalian expression vector pEGFP-N3 (enhanced GFP, Clontech). "

Annotated activities:
1. activity of Ophn1 [RNAi, cell-based assay, confocal microscopy, genetically encoded fluorescent electrophysiology assay, over expression analysis, patch-clamp recording, pharmacological assay: PMID 24966368]
   part of: maintenance of postsynaptic specialization structure (occurs in glutamatergic synapse (part of hippocampal formation)) [PMID 24966368]

Gene products: Ophn1